(S)-beta-bisabolene synthase
KEGG ortholog K15794
EC: 4.2.3.55

[Reactions catalysed]
trans,trans-Farnesyl diphosphate <=> (S)-beta-Bisabolene + Diphosphate (R09623)

[Pathways]
Sesquiterpenoid and triterpenoid biosynthesis (map00909)

[Functional classification]
Enzymes > 4. Lyases > 4.2  Carbon-oxygen lyases > 4.2.3  Acting on phosphates > 4.2.3.55  (S)-beta-bisabolene synthase

[References]
Fujisawa M et al. Cloning and characterization of a novel gene that encodes (S)-beta-bisabolene synthase from ginger, Zingiber officinale. Planta 232:121-30 (2010) doi:10.1007/s00425-010-1137-6
